Receptor: Ifngr2
Organism: Mus musculus

Ligands in cell-cell communication lists:
1. Ifng (Interferon gamma): listed by Baccin 2020, Cain 2020, CellTalkDB, NicheNet v1, Skelly 2018, Yuzwa 2016; Cytokine; secreted ligand; curators' verdict: correct; PMID 24597649, 10811850, 7673114